UBL4A (ubiquitin-like 4A)
Signalling relations curated in SPIKE. Organism: Homo sapiens.

- Interacts with: MAP3K3 (Y2H) [PMID 14743216, 17145710]